SNX 2112
Homo sapiens, Comparative Toxicogenomics Database, MeSH C534922

SNX 2112 results in decreased expression of protein:
- AKT1, BCL2, BCL2L1, CHUK, HSP90B1, HSPA5, TRAP1 (PMID 23777986)

SNX 2112 results in increased expression of protein modified form:
- CASP3, CASP9 (PMID 23777986)

SNX 2112 results in decreased expression of protein modified form:
- AKT1 (PMID 23777986)

SNX 2112 results in increased expression of protein:
- BAX (PMID 23777986)

SNX 2112 results in increased activity of protein:
- CASP8 (PMID 23777986)

SNX 2112 affects the localization of protein:
- CYCS (PMID 23777986)

SNX 2112 results in increased cleavage of protein:
- PARP1 (PMID 23777986)

SNX 2112 results in decreased expression of protein alternative form:
- RELA (PMID 23777986)

Interactions in context:
- SNX 2112 results in decreased expression of and results in decreased activity of ABCB1 protein (PMID 23777986)
